MNXR169991: reaction in the MetaNetX namespace

Reaction: reduced [NADPH--hemoprotein reductase] (MNXM1090405) + O2 (MNXM735438) + N-(5Z,8Z,11Z,14Z-eicosatetraenoyl)-ethanolamine (MNXM737355) = oxidized [NADPH--hemoprotein reductase] (MNXM1090406) + N-(8,9-epoxy-5Z,11Z,14Z-eicosatrienoyl)-ethanolamine (MNXM31958) + H2O (WATER)
Not balanced or not checked.
Compounds:
- reduced [NADPH--hemoprotein reductase] (MNXM1090405; rheaG:11964)
- O2 (MNXM735438; chebi:15379), O2, charge 0, SMILES O=O
- N-(5Z,8Z,11Z,14Z-eicosatetraenoyl)-ethanolamine (MNXM737355; chebi:2700), C22H37NO2, charge 0, SMILES CCCCC/C=C\C/C=C\C/C=C\C/C=C\CCCC(=O)NCCO
- oxidized [NADPH--hemoprotein reductase] (MNXM1090406; rheaG:11965)
- N-(8,9-epoxy-5Z,11Z,14Z-eicosatrienoyl)-ethanolamine (MNXM31958; chebi:136989), C22H37NO3, charge 0, SMILES CCCCC/C=C\C/C=C\CC1OC1C/C=C\CCCC(=O)NCCO
- H2O (WATER; mnx:WATER), H2O, charge 0, SMILES [H]O[H]

The same reaction in each source database:
- Rhea 53140: N-(5Z,8Z,11Z,14Z-eicosatetraenoyl)-ethanolamine + reduced [NADPH--hemoprotein reductase] + O2 = N-(8,9-epoxy-5Z,11Z,14Z-eicosatrienoyl)-ethanolamine + oxidized [NADPH--hemoprotein reductase] + H2O + H(+)
